Pathway figure: Simplified, schematic representation of flavonoid biosynthesis in A
Paper: Expression analysis of flavonoid biosynthesis genes during Arabidopsis thaliana silique and seed development with a primary focus on the proanthocyanidin biosynthetic pathway. Christiane Katja Kleindt, et al. BMC Res Notes. 2010;3:255-255. PMC2958888, F1
Automatic matches of the figure's words to Homo sapiens gene names (unchecked): GSTM1, GSTA2, GSTM5, GSTA1, GSTM3, GSTK1, GSTT2B, GSTA5, GSTM2, GSTO2, GSTM4, GSTO1, GSTZ1, RP9, GSTP1, GSTT2, TRHDE, GSTA4, GSTA3

Caption: Simplified, schematic representation of flavonoid biosynthesis in A. thaliana with a focus on proanthocyanidins. Essential steps of the flavonoid biosyntheses leading to proanthocyanidins (PAs) in the seed are presented. Enzymes and transcriptional regulators (grey shaded) are indicated by bold, capital letters; corresponding mutant plant lines are in italics. Dashed arrows tag multiple steps which are not fully understood. The question mark indicates a limited knowledge of this biosynthetic step and a restricted understanding of the involvement of the associated factors. Abbreviations are as follows: ANR/BAN anthocyanidin reductase, AHA10 P-type H+-ATPase, CHS chalcone synthase, CHI chalcone isomerase, DFR dihydroflavonol 4-reductase, EGL3 enhancer of glabra3, F3 H flavanone 3β-hydroxylase, F3'H flavonoid 3'-hydroxylase, GL3 glabra3, GST glutathione S transferase, LAC laccase-like, LDOX leucoanthocyanidin dioxygenase, MATE multidrug and toxic compound extrusion-type transporter, PAP production of anthocyanin pigments, TT transparent testa, TTG transparent testa glabra, UGTs UDP dependent glycosyltransferases. Modified from [,,].
